Organism: Latimeria chalumnae (Coelacanth)

Member: Triosephosphate isomerase, UniProt P00941, EC 5.3.1.1, 4.2.3.3
  D-glyceraldehyde 3-phosphate <=> dihydroxyacetone phosphate [RHEA:18585]
  dihydroxyacetone phosphate = methylglyoxal + phosphate [RHEA:17937]
  Location: Cytoplasm
  Evidence for the pathway: by sequence model

Pathway: gluconeogenesis (carbohydrate biosynthesis) in Latimeria chalumnae (Coelacanth).
